GEMIN4 (Homo sapiens): relations recorded in Comparative Toxicogenomics Database
This database curates links between chemicals and genes. Its gene-to-gene pairs are inferred by rule, often only because both genes are linked to the same chemical, so the cited papers may not show a direct effect.

GEMIN4 changes the state of AHR [PMID 18180859, 29724254, 32376357]; AR [PMID 12970580, 24555532]; AREG [PMID 22820758, 23159501, 23548138]; ATF6 [PMID 19675143, 20554909]; BAK1 [PMID 28189646]; BCL2L1 [PMID 28189646]; BID [PMID 12576300, 17265450]; CASP1 [PMID 28814068, 30878009, 31313453, 31836503, 33159583, 34147136 and 1 more]; CASP3 [PMID 16946128, 20554909, 26472149, 26867688, 27187980, 30698894 and 9 more]; CASP9 [PMID 19675143, 26867688, 32985769, 34718062]; CCL2 [PMID 10359894, 10919993, 17618502, 20026096, 20801209, 21652769 and 3 more]; CCL5 [PMID 10359894, 10919993, 32487172]; CDKN2A [PMID 31551408]; CRP [PMID 19675143]; CSF2 [PMID 10051702, 10645887, 11694458, 17618502, 19460412, 19464580 and 6 more]; CSF3 [PMID 20026096]; CXCL1 [PMID 23638009, 25219656, 27377055, 28555929, 31822346]; CXCL8 [PMID 10051702, 10359894, 10919993, 15744755, 17450221, 17618502 and 30 more]; CYP1A1 [PMID 18180859, 29724254, 32376357]; DNMT1 [PMID 31551408]; DNMT3B [PMID 31551408]; EP300 [PMID 17395887]; EREG [PMID 29703138]; ESR1 [PMID 15253042]; EZH2 [PMID 31551408].
GEMIN4 changes the state of FGF2 [PMID 31026735]; HSPA1A [PMID 19675143]; IFNG [PMID 19159656, 28253935, 29202419, 32620109]; IL10 [PMID 17618502, 23638009, 26588473, 32620109]; IL13 [PMID 32725971, 36549504]; IL17A [PMID 31086988, 35670047]; IL18 [PMID 17630318]; IL1A [PMID 21818627, 23962744, 28341207, 29103985]; IL1B [PMID 15744755, 17618502, 18406506, 18700232, 19782127, 20026096 and 20 more]; IL24 [PMID 29703138]; IL4 [PMID 19159656, 23618096]; IL5 [PMID 26588473, 32725971]; IL6 [PMID 11216681, 15744755, 17301066, 17450221, 17618502, 17630318 and 43 more]; IL7 [PMID 20026096]; KDM2A [PMID 31551408]; LYZ [PMID 31301536]; MMP1 [PMID 19337515, 29731195]; MMP2 [PMID 26179980, 29559844]; MMP9 [PMID 29716632, 35247514]; MUC5AC [PMID 29787794]; NFKB1 [PMID 16890772]; NOTCH1 [PMID 33159583]; PARP1 [PMID 27187980, 35303175]; PDGFB [PMID 28189646]; PTGS2 [PMID 17395887].
GEMIN4 changes the state of PTK2 [PMID 16946128, 17680010, 19573573, 22273695, 24139157, 26989813 and 1 more]; RELA [PMID 16890772, 21665565]; SPP1 [PMID 25216247]; TET1 [PMID 31551408]; TGFA [PMID 22820758, 24555532]; TGFB1 [PMID 11216681, 15744755]; TIMP1 [PMID 29716632, 31743964]; TNF [PMID 8886760, 10919993, 15613243, 15744755, 16705808, 17301066 and 27 more]; TSLP [PMID 18049884, 31743964]; VEGFA [PMID 17630318, 29703138, 31026735].
GEMIN4 controls expression of ICAM1 [PMID 21600003]; VCAM1 [PMID 21600003].
GEMIN4 has its state changed by OGA.
GEMIN4 is affected by (-)-demecolcine [PMID 23649840]; 17beta-estradiol [PMID 31614463]; 2-palmitoylglycerol [PMID 37199045]; CGP 52608 [PMID 28238834]; Copper [PMID 20971185]; N(alpha)-methyl-L-tryptophan [PMID 31054353]; Rosiglitazone [PMID 20847119]; Silver [PMID 26014281]; aflatoxin B1 [PMID 22100608]; aristolochic acid A [PMID 33212167]; atrazine [PMID 22378314]; benzo[a]pyrene [PMID 32234424]; bisphenol A [PMID 29275510, 37567409]; cadmium atom [PMID 35301059]; caffeine [PMID 35688186]; calcitriol [PMID 21592394]; chloropicrin [PMID 26352163]; cobalt dichloride [PMID 19320972, 19376846]; copper(II) sulfate [PMID 19549813]; coumestrol [PMID 19167446]; dicrotophos [PMID 28302478]; doxorubicin [PMID 29803840]; enzyme inhibitor [PMID 23301498]; ethyl methanesulfonate [PMID 23649840]; formaldehyde [PMID 20655997, 23649840].
GEMIN4 is affected by ivermectin [PMID 32959892]; leflunomide [PMID 28988120]; methyl methanesulfonate [PMID 23649840]; nickel dichloride [PMID 17312168]; pioglitazone [PMID 20847119]; ribonucleotide; sodium arsenite [PMID 30528433, 34032870]; sulfur dioxide [PMID 32248990]; temozolomide [PMID 31758290]; tert-butyl hydroperoxide [PMID 20847119]; testosterone [PMID 21592394]; thapsigargin [PMID 24247028]; thimerosal [PMID 16870260]; trichostatin A [PMID 28542535]; troglitazone [PMID 20847119]; urethane [PMID 28818685]; valproic acid [PMID 22083351, 25979313, 29154799].
GEMIN4 is in a complex with RORA.